MNXR155732: Stearoyl-CoA desaturase (n-C18:0CoA -> n-C18:1CoA)

Reaction: Oleoyl CoA n C1819CoA + NADP(+) + 2 H2O = Stearyl CoA n C180CoA + O2 + NADPH
Not balanced or not checked.
Compounds:
- Oleoyl CoA n C1819CoA (MNXM1093493; biggM:olcoa)
- NADP(+) (MNXM5; chebi:58349), C21H25N7O17P3, charge -3, SMILES NC(=O)C1=CC=C[N+]([C@@H]2O[C@H](COP(=O)([O-])OP(=O)([O-])OC[C@H]3O[C@@H](N4C=NC5=C4N=CN=C5N)[C@H](OP(=O)([O-])[O-])[C@@H]3O)[C@@H](O)[C@H]2O)=C1
- H2O (WATER; mnx:WATER), H2O, charge 0, SMILES [H]O[H]
- Stearyl CoA n C180CoA (MNXM733343; biggM:strcoa)
- O2 (MNXM735438; chebi:15379), O2, charge 0, SMILES O=O
- NADPH (MNXM738702; chebi:57783), C21H26N7O17P3, charge -4, SMILES NC(=O)C1=CN([C@@H]2O[C@H](COP(=O)([O-])OP(=O)([O-])OC[C@H]3O[C@@H](N4C=NC5=C4N=CN=C5N)[C@H](OP(=O)([O-])[O-])[C@@H]3O)[C@@H](O)[C@H]2O)C=CC1

The same reaction in each source database:
- BiGG DESAT180_9 (Stearoyl-CoA desaturase (n-C18:0CoA -> n-C18:1CoA)): 2 H2O H2O + Nicotinamide adenine dinucleotide phosphate + Oleoyl CoA  n C1819CoA  C39H64N7O17P3S = H+ + Nicotinamide adenine dinucleotide phosphate - reduced + O2 O2 + Stearyl CoA  n C180CoA  C39H66N7O17P3S
